OptFlux repository model iTZ479: Trehalose Metabolism
Organism: Thermotoga maritima MSB8
1 reaction.

1. alpha,alpha-trehalase (TREH), EC 3.2.1.28
   H2O + Trehalose → 2 D-Glucose  (cytoplasm)